MNXR97036: Cytochrome oxidase bo3 (ubiquinol-8: 4 protons) (periplasm)

Reaction: 8 PMF [side 1] + 2 ubiquinone-8 [side 2] + 2 H2O [side 2] = 8 PMF [side 2] + 2 ubiquinol-8 [side 2] + O2 [side 2]
Mass and charge balanced. Transport between compartments.

The same reaction in each source database:
- BiGG CYTBO3_4pp (Cytochrome oxidase bo3 (ubiquinol-8: 4 protons) (periplasm)): H2O H2O [cytosol] + Ubiquinone-8 [cytosol] + 4 H+ [periplasm] = 4 H+ [cytosol] + 0.5 O2 O2 [cytosol] + Ubiquinol-8 [cytosol]
- ModelSEED rxn30002 (cytochrome oxidase bo3 (ubiquinol-8: 4 protons) (periplasm); CYTBO3_4pp; cytochrome oxidase bo3 (ubiquinol-8: 4 protons)): 0.5 O2 [inside] + 4 H+ [inside] + Ubiquinol-8 [inside] = H2O [inside] + 4 H+ [outside] + Ubiquinone-8 [inside]
